endoplasmic reticulum junction formation protein lunapark
KEGG ortholog K23292
Symbol: LNPK

Diseases:
- Neurodevelopmental disorder with structural brain abnormalities (H02470)

Functional classification:
- KEGG Orthology (KO) > Brite Hierarchies > Protein families: genetic information processing > Membrane trafficking
- Membrane trafficking > Endoplasmic reticulum (ER) - Golgi transport > Others > Others

Genes in model organisms:
- Homo sapiens (human): LNPK
- Mus musculus (house mouse): Lnpk
- Drosophila melanogaster (fruit fly): Lnpk
- Caenorhabditis elegans (nematode): lnp-1
- Arabidopsis thaliana (thale cress): AT2G24330, AT4G31080
- Rattus norvegicus (rat): Lnpk
- Danio rerio (zebrafish): lnpka, lnpkb
- Oryza sativa japonica (Japanese rice): 107278684, 4330055, 4337370

References:
- Chen S et al. ER network formation requires a balance of the dynamin-like GTPase Sey1p and the Lunapark family member Lnp1p. Nat Cell Biol 14:707-16 (2012) PMID:22729086
